Possible Homo sapiens genes, matched automatically to the figure's text: FLVCR1, MAPK3, MAPK10, MAPK9, MAPK14, MAPK1, MAPK12, NMUR1, RGS4, MAPK11, MAPK8, MAPK13

Caption: In normal conditions, the protein levels of RGS4 are maintained in low concentrations in the neuronal cells by the Arg/N-end rule pathway, which facilitate various signal transductions mediated by GPCR. Moreover, the Arg/N-end rule pathway appears to have a neuroprotective role in neurons for the clearance of various proteotoxic C-terminal protein fragments implicated in neurodegenerative diseases. When the Arg/N-end rule pathway is genetically or chemically inhibited, RGS4 levels are elevated to hydrolyze GTP of G protein's α subunit, which results in inactivation of GPCR signaling.
Paper: A Neurostimulant para-Chloroamphetamine Inhibits the Arginylation Branch of the N-end Rule Pathway. Yanxialei Jiang, et al. Sci Rep. 2014;4:6344. PMC4161967, Figure 7
Pathway figure: Neurostimulant para-Chloroamphetamine Inhibits the Arginylation Branch of the N-end Rule Pathway
